AQP4
Organism: Homo sapiens
Identifier: P55087
Protein name: Aquaporin-4

Regulation collected from pathway and interaction resources:
- CAV3+DAG1+DMD+DTNA+DTNB+LAMA2+NOS1+SGCA+SGCB+SGCD+SGCG+SNTA1+SNTB1+SNTB2+SNTG1+SNTG2 complex activates AQP4 [SIGNOR; PMID 22626543]
- CSNK2A1 (Casein kinase II subunit alpha) inhibits AQP4 [HPRD, PhosphoPoint, PhosphoSite, SIGNOR, iPTMnet, phosphoELM; PMID 11742978]
- CSNK2A2 (Casein kinase II subunit alpha') inhibits AQP4 [HPRD, PhosphoPoint, PhosphoSite, SIGNOR, iPTMnet, phosphoELM; PMID 11742978]
- PRKACA (cAMP-dependent protein kinase catalytic subunit alpha) acts on AQP4 [PhosphoSite, iPTMnet; PMID 26013827]
- PRKCA (Protein kinase C alpha type) acts on AQP4 [PhosphoSite, iPTMnet; PMID 19761816]
- NFAT5 (Nuclear factor of activated T-cells 5) induces transcription of AQP4 [ExTRI, NTNU.Curated; PMID 23180003]
- hsa-miR-146a-3p targets the mRNA of AQP4 [miRTarBase; PMID 33192260]
- hsa-miR-196b* targets the mRNA of AQP4 [miRTarBase; PMID 33455522]
- hsa-miR-216a-5p targets the mRNA of AQP4 [miRTarBase; PMID 33817241]
- hsa-miR-29b targets the mRNA of AQP4 [miRTarBase; PMID 26126866]
- Phosphorylation at Ser180 by PRKCA [PhosphoSite]
- Phosphorylation at Ser254 by CSNK2A1 [KEA; PMID 11742978]; CSNK2A2 [KEA; PMID 11742978]
- Phosphorylation at Ser263 by CSNK2A1 [KEA; PMID 11742978]; CSNK2A2 [KEA; PMID 11742978]
- Phosphorylation at Ser276 by CSNK2A1 [HPRD, KEA, SIGNOR, phosphoELM; PMID 11742978]; CSNK2A2 [HPRD, KEA, SIGNOR, phosphoELM; PMID 11742978]; PRKACA [PhosphoSite]
- Phosphorylation at Ser285 by CSNK2A1 [HPRD, KEA, SIGNOR, phosphoELM; PMID 11742978]; CSNK2A2 [HPRD, KEA, SIGNOR, phosphoELM; PMID 11742978]
- Phosphorylation at Ser294 by CSNK2A1 [KEA; PMID 11742978]; CSNK2A2 [KEA; PMID 11742978]
- Phosphorylation at Ser316 by CSNK2A1 [HPRD, KEA, SIGNOR, phosphoELM; PMID 11742978]; CSNK2A2 [HPRD, KEA, SIGNOR, phosphoELM; PMID 11742978]
- Binding partners, no direction known: AP2M1 [HPRD, Lit-BM-17; PMID 11742978]; AQP4 [DIP, Lit-BM-17; PMID 19383790]

Intercellular roles and location: cell surface, extracellular, intracellular, ion channel, peripheral, plasma membrane, receptor, transmembrane, transporter